Organism: Homo sapiens (Human)

Sub-pathway: sn-glycerol 3-phosphate from glycerol
Step 1 of 1: Glycerol kinase, gene GK, UniProt P32189, EC 2.7.1.30
  glycerol + ATP => sn-glycerol 3-phosphate + ADP + H(+) [RHEA:21644] PMID:15845384, PMID:37021775
  Regulation: Potassium and magnesium-dependent.
  Location: Mitochondrion outer membrane; Single-pass membrane protein. Nucleus. Cytoplasm, cytosol. [Isoform 3]: Mitochondrion outer membrane; Single-pass membrane protein. Nucleus. [Isoform 4]: Cytoplasm, cytosol
  Evidence for the pathway: curator inference (PMID:15845384, PMID:37021775)
Step 1 of 1: Glycerol kinase 2, gene GK2, UniProt Q14410, EC 2.7.1.30
  glycerol + ATP => sn-glycerol 3-phosphate + ADP + H(+) [RHEA:21644]
  Location: Mitochondrion outer membrane; Single-pass type IV membrane protein. Cytoplasm
Step 1 of 1: Glycerol kinase 3, gene GK3, UniProt Q14409, EC 2.7.1.30
  glycerol + ATP => sn-glycerol 3-phosphate + ADP + H(+) [RHEA:21644]
  Location: Mitochondrion outer membrane; Single-pass membrane protein. Cytoplasm, cytosol
  Function: May be involved in the regulation of glycerol uptake and metabolism.
Step 1 of 1: Glycerol kinase 5, gene GK5, UniProt Q6ZS86, EC 2.7.1.30
  glycerol + ATP => sn-glycerol 3-phosphate + ADP + H(+) [RHEA:21644]
  Location: Cytoplasm
  Evidence for the pathway: by similarity

Sub-pathway: glycerone phosphate from sn-glycerol 3-phosphate (anaerobic route)
Step 1 of 1: Glycerol-3-phosphate dehydrogenase, mitochondrial, gene GPD2, UniProt P43304, EC 1.1.5.3
  a quinone + sn-glycerol 3-phosphate => dihydroxyacetone phosphate + a quinol [RHEA:18977] PMID:9070847
  Cofactors: FAD
  Regulation: Calcium-binding enhance the activity of the enzyme.
  Location: Mitochondrion
  Evidence for the pathway: experimental (PMID:9070847)

Pathway: glycerol degradation via glycerol kinase pathway (polyol metabolism) in Homo sapiens (Human).
